Regulated operon: yybEDC
Species: Bacillus subtilis 168
Database: DBTBS 4.1

Genes
Genes Synonyms Direction Genome position Function COG ID
yybE
+ 4180564..4181442 COG0583K
yybD
+ 4181456..4181899 COG2153R
yybC
+ 4181982..4182461

x0112-BAC  

Operon evidence: Northern blotting
Reference: BSORF

Promoters

No Data

Terminator

Terminator sequence Absolute position Position from stop codon Free energy [kcal/mol] Downstream of
TCTGCGGCAGGCAGCTGCCATTTTTTCTTTTTGGG
     >>>>>    <<<<<
4182540..4182553
79..92
-10.3
yybC
